An enzyme

Name of this enzyme: Transferred to
EC 1.14.2.1
